Organism: Homo sapiens (part 1 of 2)

Steps in order, 5 in all:

Reaction 1: Definitive endoderm cell produces dorsal foregut endoderm cell
The formation of foregut endoderm cells from definitive endoderm is a crucial step in early embryonic development that leads to the formation of several vital organs, including the lungs, liver, pancreas, and part of the digestive tract (reviewed in Lewis and Tam 2006). This process is guided by localized signaling from adjacent mesodermal tissues, including the notochord and cardiogenic mesoderm, which influence the differentiation of specific regions of the foregut into distinct organs (reviewed in Lewis and Tam 2006).
The definitive endoderm is formed during gastrulation, a process early in embryonic development where the three primary germ layers (ectoderm, mesoderm, and endoderm) are established (reviewed in Lewis and Tam 2006). As the definitive endoderm develops early after fertilization, before the pregnancy is usually known, but after the ethically approved window of in vitro growth of human embryos, our knowledge of growth factors that affect human definitive endoderm and markers of definitive endoderm is derived from in vitro experimentation with human embryonic stem cells (hESCs) or induced pluripotent cells (iPCs) in comparison with in vivo and in vitro studies of mouse embryonic development (reviewed in Ghimire et al. 2021). More recently, studies on hESC/iPC-derived pancreatic organoids grown in vitro or orthotopically transplanted in mouse are providing new insights into pancreas development and disease (Hohwieler et al. 2017).
The definitive endoderm arises from the epiblast and is a precursor to the entire gut tube and associated organs (reviewed in Lewis and Tam 2006). Once the definitive endoderm is formed, it undergoes patterning along the anterior-posterior, ventral-dorsal, and medial-lateral axes of the embryo (reviewed in Lewis and Tam 2006, Kraus and Grapin-Botton 2012). This patterning is influenced by gradients of signaling molecules, including NODAL, WNT, FGF, BMP, and retinoic acid, which establish regional identities within the endoderm (reviewed in Lewis and Tam 2006).
The anterior region of the definitive endoderm, where the foregut forms, is characterized by low levels of WNT and BMP signaling, and inhibition of these pathways is essential for foregut specification (reviewed in Zorn and Wells 2010). NODAL, a member of the TGF-β superfamily, is crucial for endoderm formation and foregut patterning (reviewed in Lewis and Tam 2006). In in vitro protocols, Activin A is usually used as a substitute for NODAL as it is more easily obtained in the active form (D’Amour et al. 2005). Higher levels of NODAL signaling specify more anterior fates and the foregut is more sensitive to the reduction of NODAL than the midgut and hindgut (reviewed in Lewis and Tam 2006). Fibroblast growth factors (FGFs) are involved in anterior-posterior regionalization of the definitive endoderm and enable foregut specification (reviewed in McCracken and Wells 2012).
Not many specific definitive endoderm markers are available, as many are also detectable in other embryonic layers and some are not ubiquitously present in definitive endoderm cells, due to rapid regionalization of the definitive endoderm (reviewed in Lewis and Tam 2006).
Definitive endoderm cells are characterized by expression of the following markers:
Table of markers of definitive endoderm cells. Marker (protein/RNA)Literature ReferenceCellMarker database – RNA/Protein (Hu et al. 2022)PanglaoDB – RNA (Franzén et al. 2019)CER1 (protein, RNA)D’Amour et al. 2005 (RNA: hESC-derived definitive endoderm);
Teo et al. 2012 (RNA: hESC-derived definitive endoderm);
Iwashita et al. 2013 (protein: human iPSC-derived definitive endoderm);
Norrman et al. 2013 (RNA: hESC-derived definitive endoderm);
Genga et al. 2019 (RNA: hESC-derived definitive endoderm);Yes (RNA)NACXCR4 (protein, RNA) D’Amour et al. 2005 (protein, RNA: hESC-derived definitive endoderm);
Jiang et al. 2007 (protein: hESC-derived definitive endoderm);
Teo et al. 2012 (protein, RNA: hESC-derived definitive endoderm);
Norrman et al. 2013 (RNA: hESC-derived definitive endoderm);
Gage et al. 2013 (protein: hESC-derived definitive endoderm);
Gage et al. 2015 (protein: hESC-derived definitive endoderm);
Czysz et al. 2015 (RNA: hESC-derived definitive endoderm);
Al Madhoun et al. 2016 (protein, RNA: definitive endoderm derived from Wharton’s jelly mesenchymal stem cells (WJ-MSCs) of the umbilical cord);
Genga et al. 2019 (RNA: hESC-derived definitive endoderm);
Liang et al. 2020 (protein: definitive endoderm derived from human parthenogenetic embryonic stem cells (hPESCs); Yes (protein) NAFOXA2 (protein, RNA) D’Amour et al. 2005 (protein, RNA: hESC-derived definitive endoderm);
Jiang et al. 2007 (protein: hESC-derived definitive endoderm);
Seguin et al. 2008 (RNA: hESC-derived definitive endoderm);
Takayama et al. 2011 (RNA: hESC-derived definitive endoderm);
Teo et al. 2012 (protein, RNA: hESC-derived definitive endoderm);
Iwashita et al. 2013 (protein: human iPSC-derived definitive endoderm);
Norrman et al. 2013 (RNA: hESC-derived definitive endoderm);
Gage et al. 2013 (RNA: hESC-derived definitive endoderm);
Czysz et al. 2015 (RNA: hESC-derived definitive endoderm);
Al Madhoun et al. 2016 (protein, RNA: definitive endoderm derived from WJ-MSCs of the umbilical cord;
Genga et al. 2019 (protein, RNA: hESC-derived definitive endoderm);
Jiang et al. 2021 (protein, RNA: human iPSC-derived definitive endoderm); NoNAFOXA3 (RNA) Teo et al. 2012 (RNA: hESC-derived definitive endoderm);
Al Madhoun et al. 2016 (RNA: definitive endoderm derived from WJ-MSCs of the umbilical cord); NoNAGATA4 (protein, RNA)Jiang et al. 2007 (protein: hESC-derived definitive endoderm);
Seguin et al. 2008 (protein, RNA: hESC-derived definitive endoderm);
Teo et al. 2012 (RNA: hESC-derived definitive endoderm);
Czysz et al. 2015 (RNA: hESC-derived definitive endoderm);
Genga et al. 2019 (RNA: hESC-derived definitive endoderm);
Jiang et al. 2021 (RNA: human iPSC-derived definitive endoderm);NoNAGATA6 (protein, RNA)Seguin et al. 2008 (RNA: hESC-derived definitive endoderm);
Takayama et al. 2011 (RNA: hESC-derived definitive endoderm);
Al Madhoun et al. 2016 (RNA: definitive endoderm derived from WJ-MSCs of the umbilical cord);
Fisher et al. 2017 (protein, RNA: hESC-derived definitive endoderm);
Chia et al. 2019 (protein, RNA: human iPSC-derived definitive endoderm);
Genga et al. 2019 (RNA: hESC-derived definitive endoderm);
Jiang et al. 2021 (RNA: human iPSC-derived definitive endoderm);
Heslop et al. 2022 (protein: human iPSC-derived definitive endoderm);NoNAGSC (RNA)D’Amour et al. 2005 (RNA: hESC-derived definitive endoderm);
Takayama et al. 2011 (RNA: hESC-derived definitive endoderm);
Gage et al. 2013 (RNA: hESC-derived definitive endoderm);
Czysz et al. 2015 (RNA: hESC-derived definitive endoderm);
Al Madhoun et al. 2016 (RNA: definitive endoderm derived from WJ-MSCs of the umbilical cord);
Genga et al. 2019 (RNA: hESC-derived definitive endoderm);
Liang et al. 2020 (RNA: hPESC-derived definitive endoderm);
Jiang et al. 2021 (RNA: human iPSC-derived definitive endoderm);NoNAHHEX (RNA)Takayama et al. 2011 (RNA: hESC-derived definitive endoderm);
Norrman et al. 2013 (RNA: hESC-derived definitive endoderm);
Czysz et al. 2015 (RNA: hESC-derived definitive endoderm);
Genga et al. 2019 (RNA: hESC-derived definitive endoderm);NoNAHNF4A (RNA)Jiang et al. 2007 (RNA: hESC-derived definitive endoderm);
Seguin et al. 2008 (RNA: hESC-derived definitive endoderm);
Jiang et al. 2021 (RNA: human iPSC-derived definitive endoderm);NoNALEFTY1 (RNA)Genga et al. 2019 (RNA: hESC-derived definitive endoderm);
Weng et al. 2020 (RNA: hESC-derived definitive endoderm);NoNAMIXL1 (RNA)D’Amour et al. 2005 (RNA: hESC-derived definitive endoderm);
Teo et al. 2012 (RNA: hESC-derived definitive endoderm);
Genga et al. 2019 (RNA: hESC-derived definitive endoderm);NoNAOTX2 (RNA)Norrman et al. 2013 (RNA: hESC-derived definitive endoderm);
Genga et al. 2019 (RNA: hESC-derived definitive endoderm);
Jiang et al. 2021 (RNA: human iPSC-derived definitive endoderm);NoNASOX17 (protein, RNA)D’Amour et al. 2005(protein, RNA: hESC-derived definitive endoderm);
Jiang et al. 2007 (protein: hESC-derived definitive endoderm);
Seguin et al. 2008 (protein, RNA: hESC-derived definitive endoderm);
Takayama et al. 2011 (protein, RNA: hESC-derived definitive endoderm);
Teo et al. 2012 (protein, RNA: hESC-derived definitive endoderm);
Iwashita et al. 2013 (protein: human iPSC-derived definitive endoderm);
Gage et al. 2013 (protein: hESC-derived definitive endoderm);
Norrman et al. 2013 (RNA: hESC-derived definitive endoderm);
Czysz et al. 2015 (protein, RNA: hESC-derived definitive endoderm);
Al Madhoun et al. 2016 (protein, RNA: definitive endoderm derived from WJ-MSCs of the umbilical cord);
Genga et al. 2019 (RNA: hESC-derived definitive endoderm);
Liang et al. 2020 (RNA: hPESC-derived definitive endoderm);
Jiang et al. 2021 (protein, RNA: human iPSC-derived definitive endoderm);NoNA
CER1 (Cerberus, also known as CERL) is a secreted protein that was reported as one of the earliest definitive endoderm markers during mouse embryonic development (Iwashita et al. 2013, reviewed in Lewis and Tam 2006), also produced by human definitive endoderm (Iwashita et al. 2013). CER1 acts a regulator of NODAL signaling and plays an important role in endoderm formation (reviewed in Schier and Shen 2000). Expression of mRNA of LEFTY1, an antagonist of NODAL (reviewed in Schier and Shen 2000), has been reported as a marker of definitive endoderm (Genga et al. 2019; Weng et al. 2020). Related LEFTY2 mRNA has been reported as a marker of definitive endoderm in a single study (Genga et al. 2019) and has therefore not been annotated.
CXCR4 is a chemokine receptor that plays a role in cell migration and the organization of the developing endoderm (reviewed in Katsumoto and Kume 2013). CXCR4 protein is often used as a marker for definitive endoderm, particularly in in vitro differentiation protocols (d’Amour et al. 2005).
FOXA2 (also known as HNF3B) is a transcription factor critical for the formation of the definitive endoderm (reviewed in Lewis and Tam 2006) and for the differentiation of several endodermal derivatives, including the liver, pancreas, and lungs (reviewed in Friedman and Kaestner 2006). FOXA2 knockdown in definitive endoderm impairs formation of foregut endoderm (Genga et al. 2019). FOXA2 is considered as pan-endodermal marker, since it is expressed in both definitive endoderm and extraembryonic endoderm (Seguin et al. 2008).
GATA4 and GATA6 are transcription factors expressed in definitive endoderm that contribute to the regulation of genes involved in endodermal differentiation (reviewed in Lentjes et al. 2016). GATA4 and GATA6 are considered as pan-endodermal markers, since they are expressed in both definitive endoderm and extraembryonic endoderm (Seguin et al. 2008). In mice, Gata6 is required for the maintenance of acinar cell differentiation and its ablation leads to acinar-to-ductal metaplasia (ADM) and accelerates tumor development in the presence of an activating Kras G12V mutation (Martinelli et al. 2016). In mice, nicotine was shown to decrease the activity of the Gata6 gene promoter, leading to loss of Gata6 expression, dedifferentiation of acinar cells, and development of Kras-induced pancreatic cancer (Hermann et al. 2014). A fraction of human pancreatic ductal adenocarcinomas (PDACs) shows overexpression of GATA6 (Badea et al. 2008), and amplification of the GATA6 gene (Martinelli et al. 2017), which is associated with better prognosis (Martinelli et al. 2017). Although ectopic GATA6 overexpression in human PDAC cell lines increases proliferation, it inhibits epithelial-to-mesenchymal transition (EMT) and invasiveness (Martinelli et al. 2017). On the other hand, a significant fraction of PDACs show loss of GATA6 by immunohistochemistry (Martinelli et al. 2017). GATA6 has therefore been proposed as a tumor suppressor in PDAC (Martinelli et al. 2017).
MIXL1, a target of NODAL signaling, is a transcription factor involved in meso-endodermal patterning and endoderm formation (reviewed in Lewis and Tam 2006). During mouse embryonic development, Mixl1 mRNA is expressed during differentiation of mesendoderm into definitive endoderm and is required for formation of definitive endoderm (Izumi et al. 2007). In humans, MIXL1, together with EOMES, has been reported as a marker of mesendoderm, which may serve as precursors to both definitive endoderm and mesoderm (Teo et al. 2014, Li et al. 2020), but MIXL1 mRNA has also been reported as a marker of definitive endoderm (D’Amour et al. 2005, Teo et al. 2012, Genga et al. 2019).
SOX17 is a key transcription factor involved in the formation and maintenance of definitive endoderm and is one of the earliest markers of the definitive endoderm during mouse embryonic development (reviewed in Lewis and Tam 2006). SOX17 is essential for the proper development of endodermal organs (reviewed in Tan et al. 2020). A long noncoding RNA (lncRNA) T-REX17, transcribed 230 kb upstream of the SOX17 gene, was reported to be induced following SOX17 gene activation and restricted to early definitive endoderm (Landshammer et al. 2023).
CDH1 (E-Cadherin) is a cell adhesion molecule implicated as a marker of definitive endoderm in mouse (Iwashita et al. 2013), but in humans it is a marker of pluripotency and is downregulated in definitive endoderm (D’Amour et al. 2005, Teo et al. 2014, Li et al. 2020), while CDH2 has been reported to be upregulated (D’Amour et al. 2005; Li et al. 2020). In the study by Liang et al. 2020, CDH1 was used as a marker of human definitive endoderm, but it was expressed in less than one third of cells positive for the definitive endoderm marker CXCR4 upon the induction of definitive endoderm formation.
Patterning of definitive endoderm occurs through a complex cross talk between mesoderm and endoderm and involves gradients of FGFs, BMPs, WNTs, all-trans retinoic acid (atRA), and sonic hedgehog (SHH) (reviewed in Zorn and Wells 2010, McCracken and Wells 2012). The foregut part of the definitive endoderm is patterned along the anterior-posterior, ventral-dorsal, and medial-lateral axes (reviewed in Kraus and Grapin-Botton 2012) through a molecularly incompletely characterized process. Ventral foregut endoderm is surrounded by cardiac mesoderm, while dorsal foregut endoderm is in contact with the notochord and then with the dorsal aorta (Seymour and Serup 2019).
The dorsal foregut endoderm contributes to the formation of the dorsal pancreas (reviewed in Jennings et al. 2015), duodenum (Jennings et al. 2013), and esophagus (reviewed in Fausett and Klingensmith 2012). The dorsal foregut endoderm lies adjacent to the notochord and the splanchnic mesenchyme, which later constitutes the dorsal aortae (reviewed in Jennings et al. 2015, Dassaye et al. 2016). The notochord patterns the development of the dorsal foregut endoderm into the dorsal pancreatic bud by excluding sonic hedgehog (SHH), which allows expression of the key transcription factor PDX1 (Hebrok et al. 1998; reviewed in Pan and Wright 2011, Jennings et al. 2015).
FGF2, secreted by the notochord, is crucial for specifying the dorsal foregut endoderm (Hebrok et al. 1998; Ameri et al. 2010). Studies in chicken have demonstrated that FGF2, together with Activin B, inhibits SHH signaling and enables expression of pancreatic genes in the dorsal foregut (Hebrok et al. 1998).
All-trans retinoic acid (atRA), synthesized in mouse lateral plate mesoderm in cells expressing retinaldehyde dehydrogenase (Raldh2), acts as a posteriorizing agent in the developing foregut (Molotkov et al. 2005, reviewed in Duester 2008) and based on studies in mouse and Xenopus is needed for the development of dorsal pancreas (reviewed in Duester 2008). atRA was shown to induce expression of Pdx1 in embryoid bodies derived from mouse embryonic stem cells (mESCs) (Micallef et al. 2005). Human definitive endoderm cells obtained in culture by treatment of hESCs with Activin A and WNT3A express the atRA receptor beta (RARB) (Johannesson et al. 2009).
In culture, definitive endoderm cells derived from hESCs, differentiate into foregut endoderm cells when treated with FGF4 and atRA, where atRA stimulates expression of PDX1 while FGF4 primarily acts to promote cell viability (Johannesson et al. 2009). The authors speculate that their protocol produces dorsal foregut endoderm (Johannesson et al. 2009), which is in line with gene expression profiling showing that hPSC-derived definitive endoderm cells differentiate along dorsal rather than ventral pancreatic program (Jennings et al. 2017).
A detailed immunohistochemical study of the dorsal foregut endoderm at Carnegie stage 10 (CS10) of human embryogenesis was published by Jennings et al. 2013.
Dorsal foregut endoderm cells are characterized by expression of the following markers:
Table of markers of dorsal foregut endoderm cells. Marker (protein/RNA)Literature ReferenceCellMarker database – RNA/Protein (Hu et al. 2022)PanglaoDB – RNA (Franzén et al. 2019)FOXA2 (protein)Jennings et al. 2013 (protein: dorsal foregut endoderm at CS10);NANASOX17 (protein)Jennings et al. 2013 (protein: dorsal foregut endoderm at CS10)NANA
FOXA2 is expressed in the nuclei of all epithelial cells of the developing human endoderm (Jennings et al. 2013).
SOX17 is expressed in the nuclei of dorsal foregut endoderm cells (Jennings et al. 2013).
Human dorsal foregut endoderm cells are negative for SHH, while SHH is expressed in ventral endoderm cells (Jennings et al. 2013).
At CS10, human dorsal foregut endoderm cells do not express PDX1 or GATA4 (Jennings et al. 2013).
Retinoic acid receptor beta (RARB) is upregulated in hESC-derived definitive endoderm and required for its differentiation along the dorsal pancreatic trajectory (Johannesson et al. 2009). RARB is therefore annotated as a required input.
Reaction: definitive endoderm cell → dorsal foregut endoderm cell
Activators (+): FGF4 [extracellular region] | FGF2(143-288) [extracellular region] | atRA [extracellular region]
Where:
  atRA = all-trans-retinoic acid
PMID: 24324748, 16752393, 17446562, 26953528, 27633923, 15739227, 23801435, 22742850, 35602939, 10667782, 23630303, 23717584, 34450037, 25596178, 36719724, 21760905, 16258519, 23382781, 22743233, 33484705, 30995470, 25068117, 36300619, 19575677, 26395141, 19277121, 26633894, 30951143, 29056335, 25659159, 21337462, 27325420, 16909212, 30629940, 33336709, 28606935, 19260470, 18805086, 27852316, 31419525, 25127677, 18682240, 15585742, 19890880, 17510217, 30142440, 9620856, 33257854, 26404721, 32826243, 22503774, 22893457
Leads to: step 2

Reaction 2: Dorsal foregut endoderm cell produces duodeno-pancreatic endoderm cell
Dorsal foregut endoderm cell produces duodeno-pancreatic endoderm cell (Jennings et al. 2013). Duodeno-pancreatic endoderm cells are progenitor cells that give rise to the duodenum (the first part of the small intestine) and the pancreas, and they appear at the Carnegie stage 12 (CS12) (29-31 days post-conception) of human embryonic development, with the expression of PDX1 marker first apparent in the nuclei of ~15 cells immediately anterior to the anterior intestinal portal (AIP) that represents the foregut-midgut boundary (Jennings et al. 2013).
Two immunohistochemical studies, both characterizing duodeno-pancreatic endoderm cells at CS12 and CS13 of human embryogenesis, were published by Jennings et al. 2013 and Jennings et al. 2017.
Duodeno-pancreatic endoderm cells are characterized by expression of the following markers that are also expressed in duodenal and pancreatic progenitors, due to their common origin:
Table of markers of duodeno-pancreatic endoderm cells. Marker (protein/RNA)Literature ReferenceCellMarker database – RNA/Protein (Hu et al. 2022)PanglaoDB – RNA (Franzén et al. 2019)FOXA2 (protein)Jennings et al. 2013 (protein: duodeno-pancreatic endoderm cells at CS12)NANAGATA4 (protein)Jennings et al. 2013 (protein: duodeno-pancreatic endoderm cells at CS12)NANAPDX1 (protein, RNA)Jennings et al. 2013 (protein, duodeno-pancreatic endoderm cells at CS12)
Jennings et al. 2017 (protein, RNA: duodeno-pancreatic endoderm cells at CS13)NANASOX17 (protein)Jennings et al. 2013 (protein: duodeno-pancreatic endoderm cells at CS12)NANA
Expression of SOX9 in duodeno-pancreatic endoderm is weak (Jennings et al. 2013), and it is not listed as a marker.
As the progression through the stage of duodeno-pancreatic endoderm to formation of multipotent pancreatic progenitor cells is very rapid (Jennings et al. 2013), occurring over several days, and as differentiating cells continue to express RARB within that time frame during the in vitro differentiation protocol that involves treatment with FGF4 and all-trans retinoic acid (atRA) (Johannesson et al. 2009), and FGF2 secretion by the notochord is crucial for the pancreatic specification process (Ameri et al. 2010), atRA, FGF2, and FGF4 are annotated as positive regulators of this cell development step.
Reaction: dorsal foregut endoderm cell → duodeno-pancreatic endoderm cell
Activators (+): FGF4 [extracellular region] | FGF2(143-288) [extracellular region] | atRA [extracellular region]
PMID: 30951143, 36300619, 29056335, 19890880, 19277121, 23630303
Leads to: step 3

Reaction 3: Duodeno-pancreatic endoderm cell produces primary multipotent pancreatic progenitor cell
Duodeno-pancreatic endoderm cell produces primary multipotent pancreatic progenitor cell (MPC) in the dorsal pancreatic bud (Jennings et al. 2013). Large-scale scRNA-seq and ATAC-seq of human embryonic pancreas indicate that, in addition to the shared markers, dorsal MPCs express NRF21 and SIM1 not expressed in ventral MPCs, and show a higher expression of genes related to WNT signaling (Ma et al. 2023). Single cell mouse transcriptomics analysis implies that there is a distinction in pluripotency between early and late MPCs (Yu et al. 2019). Dorsal MPCs, as well as early and late MPCs, may be annotated when more data becomes available.
Primary MPCs are crucial cells in the early development of the pancreas, capable of giving rise to all the major cell types within the organ, including endocrine, exocrine, and ductal cells (reviewed in Pan and Wright 2011, Domínguez-Bendala et al. 2019).
Primary MPCs are characterized by expression of the following markers:
Table of markers of primary multipotent pancreatic progenitor cells. Marker (protein/RNA)Literature ReferenceCellMarker database – RNA/Protein (Hu et al. 2022)PanglaoDB – RNA (Franzén et al. 2019)FOXA2 (protein, RNA)Johannesson et al. 2009 (protein, RNA: hESC-derived MPCs);
Xu et al. 2011 (protein, RNA: hESC-derived MPCs);
Jennings et al. 2013 (protein: pancreatic bud cells at Carnegie stage CS13, corresponding to day ~32 post-conception, during post-conception week PCW5 or gestational week GW7);
Cebola et al. 2015 (RNA: in vivo MPCs from human embryonic pancreas at CS16-18, corresponding to days 38 to 44 post-conception during PCW6-7 or GW8-9);NoNoGATA4 (protein, RNA)Jennings et al. 2013 (protein: pancreatic bud cells at CS13);
Veres et al. 2019 (RNA: hESC-derived MPCs);
Jiang et al. 2021 (RNA: hPSC-derived MPCs);NoNoGATA6 (RNA)Cebola et al. 2015 (RNA: in vivo MPCs from human embryonic pancreas at CS16-18);
Veres et al. 2019 (RNA: hESC-derived MPCs);
Olaniru et al. 2023 (RNA: GW8 of human embryonal pancreas);NoNoHNF1B (RNA)Cebola et al. 2015 (RNA: in vivo MPCs from human embryonic pancreas at CS16-18);
Veres et al. 2019 (RNA: hESC-derived MPCs);
El-Khairi et al. 2021 (protein, RNA: hiPSC-derived MPCs);
Olaniru et al. 2023 (RNA: GW8 of human embryonal pancreas);NoNoNKX6-1 (protein, RNA)Jennings et al. 2013 (protein: pancreatic bud cells at CS13);
Gage et al. 2015 (protein, RNA: hESC-derived MPCs);
Cebola et al. 2015 (RNA: in vivo MPCs from human embryonic pancreas at CS16-18);
Veres et al. 2019 (RNA: hESC-derived MPCs);
Olaniru et al. 2023 (RNA: GW8 of human embryonal pancreas);NoNoONECUT1 (HNF6) (protein, RNA)Johanneson et al. 2009 (protein, RNA: hESC-derived MPCs);
Cebola et al. 2015 (RNA: in vivo MPCs from human embryonic pancreas at CS16-18);
Veres et al. 2019 (RNA: hESC-derived MPCs);
Jiang et al. 2021 (RNA: hPSC-derived MPCs);NoYesPDX1 (protein, RNA)Johannesson et al. 2009 (protein, RNA: hESC-derived MPCs);
Xu et al. 2011 (protein, RNA: hESC-derived MPCs);
Jennings et al. 2013 (protein: pancreatic bud cells at CS13);
Gage et al. 2015 (protein, RNA: hESC-derived MPCs);
Cebola et al. 2015 (RNA: in vivo MPCs from human embryonic pancreas at CS16-18);
Veres et al. 2019 (RNA: hESC-derived MPCs);
Jiang et al. 2021 (RNA: hPSC-derived MPCs);
Olaniru et al. 2023 (RNA: GW8 of human embryonal pancreas);NoYesPTF1A (RNA)Cebola et al. 2015 (RNA: in vivo MPCs from human embryonic pancreas at CS16-18);
Veres et al. 2019 (RNA: hESC-derived MPCs);NoYesSOX9 (protein, RNA)Johannesson et al. 2009 (protein, RNA: hESC-derived MPCs);
Xu et al. 2011 (protein, RNA: hESC-derived MPCs);
Jennings et al. 2013 (protein: pancreatic bud cells at CS13);
Cebola et al. 2015 (RNA: in vivo MPCs from human embryonic pancreas at CS16-18);
Veres et al. 2019 (RNA: hESC-derived MPCs);
Jiang et al. 2021 (RNA: hPSC-derived MPCs);
Olaniru et al. 2023 (RNA: GW8 of human embryonal pancreas);NoNo
FOXA2 (Forkhead Box A2), expressed from the definitive endoderm cell stage, continues to be expressed in the primary MPCs as the pancreas begins to form (Johannesson et al. 2009; Xu et al. 2011; Jennings et al. 2013; Cebola et al. 2015). Similarly, GATA4, also expressed at earlier developmental stages, continues to be expressed in primary MPCs (Jennings et al. 2013; Veres et al. 2019; Jiang et al. 2021).
GATA6 plays a crucial role in generation of MPCs and pancreatic agenesis results from GATA6 haploinsufficiency in humans (Allen et al. 2011), and homozygous Gata6 deletion in mice (Xuan et al. 2012). Similarly, PDX1 (Pancreatic and Duodenal Homeobox 1) is a transcription factor critical for pancreatic development and one of the earliest markers of MPCs, whose loss-of-function mutations lead to pancreatic insufficiency, including pancreatic agenesis (reviewed in Ebrahim et al. 2022). P2RY1 can be used as a surrogate surface marker for PDX1 (Qadir et al. 2018). ONECUT1 (HNF6), shown in mice to directly stimulate Pdx1 transcription (Jacquemin et al. 2023), is a crucial regulator of MPC development, with ONECUT1 loss-of-function mutation being an underlying cause of pancreatic hypoplasia and early-onset diabetes (Philippi et al. 2021). In Onecut1 knockout mice, the onset of Pdx1 expression in the foregut endoderm is delayed (Jacquemin et al. 2003). Onecut1 was implicated in the regulation of Foxa2 expression in mice (Rausa et al. 1998). PTF1A transcription factor is necessary for the control of expansion of MPCs and loss-of-function mutations in PTF1A lead to pancreatic and cerebellar agenesis (reviewed in Jin and Xiang 2019). Co-expression of PTF1A and PDX1 has been used in vivo and in vitro studies to mark the achievement of a pancreatic commitment state (Willet et al. 2014). SOX9 (SRY-Box Transcription Factor 9) is a transcription factor involved in maintaining progenitor cell identity (reviewed in Seymour 2014). SOX9 haploinsufficiency is the cause of campomelic dysplasia, a lethal autosomal dominant syndrome that mainly affects the skeleton, but can include pancreas dysmorphogenesis (reviewed in Seymour 2014).
HNF1B (Hepatocyte Nuclear Factor 1 Beta) is a transcription factor whose heterozygous loss-of-function mutations result in a multisystem disorder MODY5 which includes pancreatic hypoplasia and diabetes mellitus (reviewed in Bockenhauer and Jaureguiberry 2016). In hiPSCs, lack of HNF1B blocks specification of pancreatic fate from the foregut progenitor stage, but HNF1B haploinsufficiency allows differentiation of MPCs and insulin-secreting β-like cells (El-Khairi et al. 2021).
While NKX2-1 (also known as TTF1) is a marker of mouse MPCs, it is not expressed in human MPCs, which, instead, express a related transcription factor NKX6-1, not expressed in mouse MPCs (Jennings et al. 2013).
The effector of Hippo signaling TEAD1 and its coactivator YAP, were reported to directly regulate the enhancer network of many marker genes of MPCs (Cebola et al. 2015).
Growth factors that promote generation and expansion of MPCs are FGF7 (Ye et al. 2005; Mfopou et al. 2010; Dettmer et al. 2020) and FGF10 (Ye et al. 2005; Mfopou et al. 2010; Nostro et al. 2015; Bonfanti et al. 2015; Memon et al. 2018; Dettmer et al. 2020), secreted by the pancreatic embryonic mesenchyme, as well as EGF (Nostro et al. 2015; Bonfanti et al. 2015; Dettmer et al. 2020). FGF2 and FGF17 have an anti-pancreatic effect and suppress generation of MPCs (Dettmer et al. 2020).
Reaction: duodeno-pancreatic endoderm cell → primary multipotent pancreatic progenitor cell
Activators (+): FGF7 [extracellular region] | FGF10 [extracellular region] | EGF [extracellular region]
PMID: 36513063, 30951143, 31068696, 25148367, 25843049, 20206178, 23006325, 21337462, 12781686, 30470852, 25915126, 25371369, 30737258, 37660175, 32825270, 36589234, 15690149, 23630303, 21855631, 34450036, 30502039, 34450037, 9774514, 29361979, 26160100, 29490276, 25925840, 36300619, 19277121, 22158542, 34663987, 26633894
Leads on, in another pathway, to: Primary multipotent pancreatic progenitor cell produces trunk bipotent pancreatic progenitor cell; Primary multipotent pancreatic progenitor cell produces pancreatic tip progenitor cell

Pathway: Developmental Lineage of Multipotent Pancreatic Progenitor Cells
Reactome R-HSA-9937080